Sphingolipid metabolism in Phaeodactylum tricornutum CCAP 1055/1
Subsystem of iLB1027_lipid, a genome-scale metabolic model of Phaeodactylum tricornutum CCAP 1055/1. It holds 13 reactions and 12 genes.

1. Serine C palmitoyltransferase, EC 2.3.1.50
   H+ + Palmitoyl-CoA (n-C16:0CoA) + L-Serine => 3 Dehydrosphinganine + CO2 + Coenzyme A  (cytosol)
   Genes: PHATRDRAFT_41807 and PHATRDRAFT_10378

2. 3 Dehydrosphinganine reductase, EC 1.1.1.102
   3 Dehydrosphinganine + H+ + Nicotinamide adenine dinucleotide phosphate - reduced => Nicotinamide adenine dinucleotide phosphate + Sphinganine  (cytosol)
   Genes: PHATRDRAFT_48977

3. Sphingolipid long chain base kinase  sphinganine, EC 2.7.1.91
   ATP + Sphinganine => ADP + H+ + Sphinganine 1 phosphate  (cytosol)
   Genes: PHATRDRAFT_44806

4. Sphinganine phosphate lyase, EC 4.1.2.27
   Sphinganine 1 phosphate => Ethanolamine phosphate + Hexadecanal  (cytosol)
   Genes: PHATRDRAFT_15730

5. Sphinganine 1-phosphate phosphatase, EC 3.1.3.4, 3.1.3.-
   H2O + Sphinganine 1 phosphate => Phosphate + Sphinganine  (cytosol)
   Genes: PHATRDRAFT_43773 or PHATRDRAFT_40261

6. Dihydroeramide synthase (Sphinganine:n-18C)
   Octadecanoyl-coa + Sphinganine => Coenzyme A + N-octadecanoylsphinganine + H+  (cytosol)
   Genes: LAG1 or PHATRDRAFT_46595

7. Dihydroceramide deacylase (sphinganine/stearate forming)
   N-octadecanoylsphinganine + H2O => Octadecanoate (n-C18:0) + Sphinganine  (cytosol)
   Genes: PHATRDRAFT_20082

8. Dihydroceramide delta 4 desaturase (Sphingosine:n-18C forming)
   N-octadecanoylsphinganine + Nicotinamide adenine dinucleotide => N-octadecanoylsphingosine + H+ + Nicotinamide adenine dinucleotide - reduced  (cytosol)
   Genes: PHATRDRAFT_22677

9. Ceramide deacylase (sphingosine/stearate forming)
   N-octadecanoylsphingosine + H2O => Octadecanoate (n-C18:0) + Sphingosine cytosol  (cytosol)
   Genes: PHATRDRAFT_20082

10. Sphingosine kinase, EC 2.7.1.91
   ATP + Sphingosine cytosol => ADP + H+ + Sphingosine 1-phosphate  (cytosol)
   Genes: PHATRDRAFT_44806

11. Sphingosine 1-phosphate aldolase
   Sphingosine 1-phosphate => Ethanolamine phosphate + Hexadecenal  (cytosol)
   Genes: PHATRDRAFT_15730

12. Sphingosine 1-phosphate phosphatase, EC 3.1.3.4
   H2O + Sphingosine 1-phosphate => Phosphate + Sphingosine cytosol  (cytosol)
   Genes: PHATRDRAFT_43773 or PHATRDRAFT_40261

13. Ceramide delta 8 desaturase (d18:2:n-18C)
   N-octadecanoylsphingosine + 2 Ferrocytochrome b5 + 2 H+ + O2 <=> N-(octadecanoyl)-sphinga-4,8-dienine + 2 Ferricytochrome b5 + 2 H2O  (cytosol)
   Genes: PHATRDRAFT_50443

Genes: PHATRDRAFT_41807, PHATRDRAFT_10378, PHATRDRAFT_48977, PHATRDRAFT_44806, LAG1, PHATRDRAFT_46595, PHATRDRAFT_20082, PHATRDRAFT_22677, PHATRDRAFT_50443, PHATRDRAFT_15730, PHATRDRAFT_43773, PHATRDRAFT_40261